Organism: Homo sapiens
EC: 3.1.4.12

## Reactions catalysed
SM(d18:1/18:0) + Water => Ceramide (d18:1/18:0) + Phosphorylcholine

## Function
Converts sphingomyelin to ceramide. Also has phospholipase C activity toward palmitoyl lyso-phosphocholine. Does not appear to have nucleotide pyrophosphatase activity.

Enzyme or complex: Ectonucleotide pyrophosphatase/phosphodiesterase family member 7 (ENPP7, UniProt Q6UWV6)